Causal activity model. Organism: Homo sapiens.

1. G protein-coupled receptor kinase activity, enabled by GRK2 [direct assay: PMID 14976224]
   input: OXTR [PMID 14976224]
   part of: desensitization of G protein-coupled receptor signaling pathway [PMID 14976224]
   provides input for step 2 (ARRB2 protein sequestering activity) [direct assay: PMID 14976224]
2. protein sequestering activity, enabled by ARRB2 [direct assay: PMID 16179383]
   input: OXTR [PMID 16179383]
   part of: desensitization of G protein-coupled receptor signaling pathway [PMID 16179383]
   directly negatively regulates (-) step 3 (OXTR oxytocin receptor activity) [direct assay: PMID 16179383]
3. oxytocin receptor activity, enabled by OXTR [direct assay: PMID 35241813]
   input: GNAQ [PMID 35241813]
   occurs in: plasma membrane [PMID 22069312]
   part of: phospholipase C-activating G protein-coupled receptor signaling pathway (part of social behavior) [PMID 35241813]

Gene products: ARRB2, GNAQ, GRK2, OXTR

Model: Desensitization of OXTR-mediated signaling following phosphorylation by GRK2 (Human).